A compound

Properties:
* Formula: C11H11ClN2O2
* Exact mass: 238.0509
* Mol weight: 238.67

Classification:
* Pesticides > Pesticides > Plant growth regulators > Others

This compound is Ethychlozate.
KEGG compound C18532

Cross-references:
* CAS: 27512-72-7
* PubChem: 124489206
* ChEBI: 81809
